Proposed cellular signal transduction pathway of TCBPA-induced cell inflammation in Jurkat cells
G-Protein Coupled Receptor 1 Is Involved in Tetrachlorobisphenol A-Induced Inflammatory Response in Jurkat Cells. Xiaoyu Lu, et al. Toxics. 2024 Jul;12(7). PMC11281156, F6

The proposed cellular signal transduction pathway of TCBPA-induced cell inflammation in Jurkat cells. All genes in the figure were detected in this study. Red indicates a significant upregulation, green indicates no obvious change and blue indicates a significant downregulation, compared with 0.1% DMSO

Candidate Homo sapiens genes, from OCR of the figure and alias matching: GPER1, IL6, TNF, GPX1, IL17A, SOD1, MAPK6, MAPK8, GSTA1, CAT, IL2, IL1A, MAPK1, SOD2, MAPK3
